Pulmonary Macrophage Cell Death in Lung Health and Disease
Pulmonary Macrophage Cell Death in Lung Health and Disease. Abigail M. Shotland, et al. Am J Respir Cell Mol Biol. 2021 May;64(5):547-556. PMC8086041, F1

Pulmonary macrophage regulated-cell-death modalities. (A) Intrinsic apoptosis is induced by intracellular or extracellular alterations to a cell’s microenvironment that lead to activation of BH3 (Bcl2 homology domain 3)–only proapoptotic proteins and mitochondrial outer-membrane permeabilization (MOMP). Release of cytochrome c drives activation of CASP9 (caspase 9). Extrinsic apoptosis is induced by receptors on the plasma membranes of cells, including death receptors (DR) in the TNF superfamily. Engagement of these receptors promotes activation of CASP8. Active CASP8 and/or CASP9 activate the executioner CASP3 enzyme that initiates the apoptotic program, leading to DNA fragmentation, flipping of phosphatidylserine (PS) residues to the outer leaflet of the plasma membrane (red outline), breakdown of the nuclear membrane, and packaging of cellular contents into apoptotic bodies. Apoptotic cells and bodies are either cleared by other phagocytes via efferocytosis and die within lysosomes (not shown) or (B) undergo secondary necrosis in which the plasma membranes fall apart (dashed red outline) and damage-associated molecular patterns (DAMPs) are released. Secondary necrosis has been associated with nucleosome release, and may involve CASP3-mediated activation of GSDME (gasdermin E), which forms pore-like structures in the plasma membrane (cylinder with arrow). (C) Pyroptosis results after activation of NLRs (Nod-like receptors, yellow triangle) that promote assembly of the inflammasome (yellow starburst) and activation of CASP1. Other inflammatory caspases (CASP4, CASP5 and/or CASP11) can be activated by intracellular pathogens independently of the inflammasome. In macrophages that express full-length precursor forms of certain members of the IL-1 family, active CASP1 cleaves them into the mature cytokines. This enhances their biological activity and is essential for IL-1β and IL-18 bioactivity. The active forms of proinflammatory caspase enzymes also promote activation of GSDMD (gasdermin D), which forms pore-like structures (cylinder with arrow) in the plasma membrane. Mature IL-1 family cytokines are released through these pores and plasma membrane integrity (solid cell outlines) is weakened. (D) Necroptosis can be induced as an alternative cell-death pathway when apoptotic CASP8 activity is impaired (negation symbol). It can be induced by TLR (Toll-like receptor), ZBP1 (Z conformation DNA [Z-DNA]-binding protein 1), or TNFR1 (TNF receptor 1) signaling events that activate RIP3K (receptor-interacting serine/threonine-protein kinase 3), an enzyme that cleaves mixed-lineage kinase domain–like pseudokinase (MLKL). Cleaved MLKL proteins self-oligomerize and form pore-like structures in the plasma membrane (cylinder with arrow) and thus promote release of small DAMPs, like IL-1 family members, and promote influx of ions into the cells leading to disruption of the plasma membrane. (E) Lysosome-dependent cell death occurs after lysosome membrane permeabilization (LMP). A defining feature of lysosome-dependent cell death is the release of cathepsin enzymes into the cytosol that promote (solid arrows) catastrophic rupture of the cells (dashed cell outline). Depending upon the degree of LMP, other overlapping cell death pathways or cathepsin-independent cell lysis (dashed arrows) can be induced. RIP1K = receptor-interacting serine/threonine-protein kinase 1.

Text mining of the figure suggests these Homo sapiens genes: CASP9, CASP8, CASP3, CASP1, GSDMD, GSDME, ZBP1, MLKL, IL1A, IL33
